# ModE regulon

Organism: Ralstonia metallidurans CH34
Source: RegPrecise 3
Regulator type: Transcription factor
Regulation mode: repressor
Size: 4 genes in 2 operons
Method: comparative genomics reconstruction; positions are relative to the first gene's start codon

Regulated operons:
- nifQ. Site: GGCGTTATATACGTGGTTATATTGCGAT at -73 (score 5.2). Genes: nifQ (Rmet_4126): iron-molybdenum cofactor biosynthesis protein NifQ.
- modA-modB-modC. Site: TGCGCTATATACCCGCTTATATTGCGCG at -63 (score 4.8). Genes: modA (Rmet_0571): Molybdenum ABC transporter, periplasmic molybdenum-binding protein ModA (TC 3.A.1.8.1); modB (Rmet_0570): Molybdenum transport system permease protein ModB (TC 3.A.1.8.1); modC (Rmet_0569): Molybdenum transport ATP-binding protein ModC (TC 3.A.1.8.1).

Biological process: Molybdenum homeostasis
Effector: Molybdate
Regulator family: ModE
Regulator locus tag: Rmet_0567
Regulog: ModE - Ralstonia
